Aspartate carbamoyltransferase (gene PYRB, UniProt Q6A917, HMDBP12455); also called Aspartate transcarbamylase, ATCase

Organism: Cutibacterium acnes KPA171202
EC: 2.1.3.2
Domains: OTCace (PF00185), OTCace_N (PF02729)

Pathways:
Alanine, aspartate and glutamate metabolism (map00250); Biosynthesis of cofactors (map01240); Pyrimidine metabolism (map00240); UMP biosynthesis via de novo pathway

Associated metabolites:
Carbamoyl

Gene Ontology:
Biological process: cellular amino acid metabolic process; 'de novo' pyrimidine nucleobase biosynthetic process; 'de novo' UMP biosynthetic process
Molecular function: amino acid binding; aspartate carbamoyltransferase activity

References:
PMID 15286373